A biochemical reaction

Equation:
(R)-3-Hydroxybutanoate + NAD+ <=> Acetoacetate + NADH + H+

Compounds:
NAD+ (C00003, C21H28N7O14P2)
NADH (C00004, C21H29N7O14P2)
H+ (C00080, H)
Acetoacetate (C00164, C4H6O3)
(R)-3-Hydroxybutanoate (C01089, C4H8O3)

Substrate-product pairs:
NAD+ / NADH (RC00001)
Acetoacetate / (R)-3-Hydroxybutanoate (RC00117)

Pathways:
Butanoate metabolism (map00650)
Metabolic pathways (map01100)

Modules:
Ketone body biosynthesis, acetyl-CoA => acetoacetate/3-hydroxybutyrate/acetone (M00088)

Name of this reaction: (R)-3-hydroxybutanoate:NAD+ oxidoreductase
KEGG reaction R01361

Enzymes:
3-hydroxybutyrate dehydrogenase (EC 1.1.1.30)

Orthologs:
3-hydroxybutyrate dehydrogenase (BDH1, bdhA, K00019): human BDH2, BDH1

Cross-references:
RHEA: 20524
